SOD3 (superoxide dismutase 3, extracellular)
Signalling relations curated in SPIKE. Organism: Homo sapiens.

Upstream: SP1 activates (+) SOD3 by transcription regulation [Zelko 2008, PMID 18314536]